proton-translocating NAD(P)(+) transhydrogenase
Rhea reaction RHEA:47992

Enzyme classification: EC 7.1.1.1, proton-translocating NAD(P)(+) transhydrogenase
Equation: NAD(+) + NADPH + H(+)(in) = NADH + NADP(+) + H(+)(out)
Participants:
- NAD(+) [NAD(1−)]: CHEBI:57540; formula C21H26N7O14P2, charge -1; SMILES NC(=O)c1ccc[n+]([C@@H]2O[C@H](COP(=O)([O-])OP(=O)([O-])OC[C@H]3O[C@@H](n4cnc5c(N)ncnc54)[C@H](O)[C@@H]3O)[C@@H](O)[C@H]2O)c1
- NADPH [NADPH(4−)]: CHEBI:57783; formula C21H26N7O17P3, charge -4; SMILES NC(=O)C1=CN([C@@H]2O[C@H](COP(=O)([O-])OP(=O)([O-])OC[C@H]3O[C@@H](n4cnc5c(N)ncnc54)[C@H](OP(=O)([O-])[O-])[C@@H]3O)[C@@H](O)[C@H]2O)C=CC1
- H(+) [hydron] (inside): CHEBI:15378; formula H, charge 1; SMILES [H+]
- NADH [NADH(2−)]: CHEBI:57945; formula C21H27N7O14P2, charge -2; SMILES NC(=O)C1=CN([C@@H]2O[C@H](COP(=O)([O-])OP(=O)([O-])OC[C@H]3O[C@@H](n4cnc5c(N)ncnc54)[C@H](O)[C@@H]3O)[C@@H](O)[C@H]2O)C=CC1
- NADP(+) [NADP(3−)]: CHEBI:58349; formula C21H25N7O17P3, charge -3; SMILES NC(=O)c1ccc[n+]([C@@H]2O[C@H](COP(=O)([O-])OP(=O)([O-])OC[C@H]3O[C@@H](n4cnc5c(N)ncnc54)[C@H](OP(=O)([O-])[O-])[C@@H]3O)[C@@H](O)[C@H]2O)c1
- H(+) [hydron] (outside): CHEBI:15378; formula H, charge 1; SMILES [H+]
Reaction SMILES (left to right): NC(=O)C1=CC=C[N+]([C@@H]2O[C@H](COP(=O)([O-])OP(=O)([O-])OC[C@H]3O[C@@H](N4C=NC5=C4N=CN=C5N)[C@H](O)[C@@H]3O)[C@@H](O)[C@H]2O)=C1.NC(=O)C1=CN([C@@H]2O[C@H](COP(=O)([O-])OP(=O)([O-])OC[C@H]3O[C@@H](N4C=NC5=C4N=CN=C5N)[C@H](OP(=O)([O-])[O-])[C@@H]3O)[C@@H](O)[C@H]2O)C=CC1.[H+]>>NC(=O)C1=CN([C@@H]2O[C@H](COP(=O)([O-])OP(=O)([O-])OC[C@H]3O[C@@H](N4C=NC5=C4N=CN=C5N)[C@H](O)[C@@H]3O)[C@@H](O)[C@H]2O)C=CC1.NC(=O)C1=CC=C[N+]([C@@H]2O[C@H](COP(=O)([O-])OP(=O)([O-])OC[C@H]3O[C@@H](N4C=NC5=C4N=CN=C5N)[C@H](OP(=O)([O-])[O-])[C@@H]3O)[C@@H](O)[C@H]2O)=C1.[H+]
Status: approved, transport across a membrane, chemically balanced.
Gene Ontology function: GO:0008750 proton-translocating NAD(P)+ transhydrogenase activity
Cross-references: Reactome R-HSA-450971.5; EcoCyc TRANS-RXN0-277; MetaCyc TRANS-RXN0-277

Enzymes curated in Swiss-Prot (20 proteins, 13 organisms):
- Cereibacter sphaeroides (Rhodobacter sphaeroides): pntA, NAD(P) transhydrogenase subunit alpha (Q9ALA2; experimental; PMID:11751816)
- Escherichia coli (strain K12): pntA, NAD(P) transhydrogenase subunit alpha (P07001; experimental; PMID:16083909); pntB, NAD(P) transhydrogenase subunit beta (P0AB67)
- Rhodospirillum rubrum (strain ATCC 11170 / ATH 1.1.1 / DSM 467 / LMG 4362 / NCIMB 8255 / S1): pntAA, NAD(P) transhydrogenase subunit alpha part 1 (Q2RSB2; experimental; PMID:12564924, PMID:12791694, PMID:16533815, PMID:17323922); pntAB, NAD(P) transhydrogenase subunit alpha part 2 (Q2RSB3; by similarity); pntB, NAD(P) transhydrogenase subunit beta (Q2RSB4; experimental; PMID:12791694)
- Bos taurus (Bovine): NNT, NAD(P) transhydrogenase, mitochondrial (P11024; by similarity)
- Escherichia coli O157:H7: pntB, NAD(P) transhydrogenase subunit beta (P0AB69)
- Escherichia coli O6:H1 (strain CFT073 / ATCC 700928 / UPEC): pntB, NAD(P) transhydrogenase subunit beta (P0AB68)
- Haemophilus influenzae (strain ATCC 51907 / DSM 11121 / KW20 / Rd): pntB, NAD(P) transhydrogenase subunit beta (P43010); pntA, NAD(P) transhydrogenase subunit alpha (P43842; by similarity)
- Homo sapiens (Human): NNT, NAD(P) transhydrogenase, mitochondrial (Q13423; by similarity)
- Mus musculus (Mouse): Nnt, NAD(P) transhydrogenase, mitochondrial (Q61941; by similarity)
- Ovis aries (Sheep): NNT, NAD(P) transhydrogenase, mitochondrial (W5PFI3; curator inference; PMID:31462775)
- Rhodospirillum rubrum: pntAA, NAD(P) transhydrogenase subunit alpha part 1 (P0C186; by similarity); pntAB, NAD(P) transhydrogenase subunit alpha part 2 (P0C187; by similarity); pntB, NAD(P) transhydrogenase subunit beta (P0C188)
- Rickettsia prowazekii (strain Madrid E): pntAA, NAD(P) transhydrogenase subunit alpha part 1 (P41077; by similarity); pntAB, NAD(P) transhydrogenase subunit alpha part 2 (P51995; by similarity)
- Shigella flexneri: pntB, NAD(P) transhydrogenase subunit beta (P0AB70)

Literature: PMID:22634753, PMID:10773166, PMID:16083909, PMID:7779816, PMID:10673423, PMID:3884596, PMID:14660605, PMID:3891338
